# References for The Indole-2-Carboxamide Derivative (I2CD) Family (TC 2.B.92)

Davis, J.T., P.A. Gale, and R. Quesada. (2020). Advances in anion transport and supramolecular medicinal chemistry. Chem Soc Rev. [Epub: Ahead of Print]
Salunke, S.B., J.A. Malla, and P. Talukdar. (2019). Phototriggered Release of a Transmembrane Chloride Carrier from an o-Nitrobenzyl-Linked Procarrier. Angew Chem Int Ed Engl 58: 5354-5358.